A human gene variant entry

Variations
- mutations; OmimVar: 606628

Networks
- Methionine metabolism (nt06030)

Diseases
- Hypermethioninemia (H00184)

Name of this variant: GNMT deficiency
KEGG variant 27232v1, Homo sapiens
Type: Loss of function
Gene: GNMT  glycine N-methyltransferase

References
- Luka Z et al. Mutations in human glycine N-methyltransferase give insights into its role in methionine metabolism. Hum Genet 110:68-74 (2002) PMID:11810299
